Organism: Homo sapiens
Source: DIANA-TarBase

Experimentally supported targets (37):
- MRFAP1 (Morf4 family associated protein 1)
- FSTL1 (follistatin like 1)
- GAS1 (growth arrest specific 1)
- CAND1 (cullin associated and neddylation dissociated 1)
- CXCL1 (C-X-C motif chemokine ligand 1)
- SOX4 (SRY-box transcription factor 4)
- DUSP1 (dual specificity phosphatase 1)
- PLEKHB2 (pleckstrin homology domain containing B2)
- PCBP2 (poly(rC) binding protein 2)
- RBM4 (RNA binding motif protein 4)
- CUL3 (cullin 3)
- TLN1 (talin 1)
- WWC3 (WWC family member 3)
- ZFP36L2 (ZFP36 like 2 zinc finger CCCH-type)
- CXCL2 (C-X-C motif chemokine ligand 2)
- PGM1 (phosphoglucomutase 1)
- DENND6A (DENN domain containing 6A)
- CBX6 (chromobox 6)
- SNRNP200 (small nuclear ribonucleoprotein U5 subunit 200)
- LRP1 (LDL receptor related protein 1)
- CYTH3 (cytohesin 3)
- TMEM131 (transmembrane protein 131)
- CCDC93 (CCC complex scaffolding subunit CCDC93)
- LMNA (lamin A/C)
- ZFHX4 (zinc finger homeobox 4)
- SLC20A1 (solute carrier family 20 member 1)
- CSTF2T (cleavage stimulation factor subunit 2 tau variant)
- PSAT1 (phosphoserine aminotransferase 1)
- CDKN1B (cyclin dependent kinase inhibitor 1B)
- RNPS1 (RNA binding protein with serine rich domain 1)
- SKP1 (S-phase kinase associated protein 1)
- KDM6B (lysine demethylase 6B)
- MLEC (malectin)
- MAGED1 (MAGE family member D1)
- NID1 (nidogen 1)
- PUM1 (pumilio RNA binding family member 1)
- NUP93 (nucleoporin 93)

microRNA: hsa-miR-371a-5p
